SynGO synapse annotation of Oprd1
Organism: Mus musculus
Type: Gene Ontology causal activity model
Rationale: Oprd1 was detected in Liquid chromatography-mass spectrometry results of LDCVs. Figure 1: Subcellular fractionation shows immunoblotting of Oprd1 in LDCVs fraction. Figure 2A: Double immunofluorescence staining shows the distribution of Oprd1(green) with Substance P positive LDCV (red). Figure 2B: Post-embedding immunogold (inset) staining against Oprd1 displays localisation on the surface of LDCV. Figure S2A: Supplementary figure compares Oprd1 staining in oprd -/- and oprd +/+ mice. The lack of staining in oprd -/- displays the specificity of Oprd1 antibody. Figure S2C: Cross-reactivity for the secondary antibody was checked in the absence of primary antibody.. Experimental description: Mice were used for EM and immunostaining experiments, while rats were used for subcellular fractionation and MS.
Gene products: Oprd1

Annotated activities:
1. activity of Oprd1 [cell fractionation, cell-based assay, electron microscopy, immunodetection assay, mass spectrometry, wide-field fluorescence microscopy: PMID 21321602]
   occurs in: neuronal dense core vesicle (part of spinal cord) [PMID 21321602]